Automatic matches of the figure's words to Homo sapiens gene names (unchecked): DKK1, LRP4, KREMEN2, KREMEN1, LRP5, LRP6, LRP8

Caption: The roles of various key members of the LRP receptor family; LRP4, LRP5, LRP6 and LRP8 in bone related traits and bone mass regulation. Gain-of-function mutations in LRP5 give rise to high bone mass phenotypes in humans and mice, whereas loss-of-function mutations in LRP5 and LRP6 give rise to decreased bone mass. Knockout or loss of function mutations of the inhibitors of the Wnt/β-catenin signaling pathway such as sclerostin, DKK1 and the sFRPs give rise to increased bone mass and overexpression of these proteins results in decreased bone mass. Sclerostin inhibition of LRP5/6 appears to be LRP4 dependent. Loss-of-function mutations in LRP4 lead to increased bone mass. Likewise, Dkk1 inhibitory function is mediated through Kremen1/2 and loss of either of these binding partners results in increased bone mass. At present it is unclear whether LRP8 is inhibited by sclerostin or Dkk1. Recent studies have shown that neutralizing antibodies to LRP6 can reduce bone mass. Treatment with neutralizing antibodies to sclerostin or Dkk1 as well as small molecule inhibitors results in increased bone mass. LRP5/6 and LRP8 appear to have roles in regulating osteoblastogenesis and therefore have the potential through this axis to either increase or decrease bone mass. Diseases such as Osteoporosis and Osteogenesis Imperfecta are envisioned as candidates diseases for treatment with agents that lead to increased bone mass, whereas diseases such as Sclerosteosis/Van Buchem's and potentially other sclerosing bone diseases are candidates for approaches that lead to decreased bone mass. See text for references
Paper: LRP Receptor Family Member Associated Bone Disease. N Lara-Castillo, et al. Rev Endocr Metab Disord. ;16(2):141-148. PMC4553092, Figure 1
Pathway figure: The roles of various key members of the LRP receptor family; LRP4, LRP5, LRP6 and LRP8 in bone related traits and bone mass regulation
